Pathway: AMP biosynthesis via de novo pathway
Organism: Hydrogenobaculum sp. (strain Y04AAS1)

Class: Purine metabolism

Sub-pathway: AMP from IMP
Step 1 of 2: Adenylosuccinate synthetase, gene purA (HY04AAS1_1134), UniProt B4U9K9, EC 6.3.4.4
  IMP + L-aspartate + GTP = N(6)-(1,2-dicarboxyethyl)-AMP + GDP + phosphate + 2 H(+) [RHEA:15753]
  Cofactors: Mg(2+)
  Location: Cytoplasm
  Function: Plays an important role in the de novo pathway of purine nucleotide biosynthesis. Catalyzes the first committed step in the biosynthesis of AMP from IMP.
  Evidence for the pathway: by sequence model
